MNXR144056: ceramide glucosyltransferase

Reaction: UDP + an N-acyl-beta-D-glucosyl-(1<->1')-sphinganine = a dihydroceramide + UDP-alpha-D-glucose
Not balanced or not checked.
Compounds:
- UDP (MNXM1102128; chebi:58223), C9H11N2O12P2, charge -3, SMILES O=C1C=CN([C@@H]2O[C@H](COP(=O)([O-])OP(=O)([O-])[O-])[C@@H](O)[C@H]2O)C(=O)N1
- an N-acyl-beta-D-glucosyl-(1<->1')-sphinganine (MNXM114351; chebi:82919), C25H48NO8*, charge 0, SMILES [*]C(=O)N[C@@H](CO[C@@H]1O[C@H](CO)[C@@H](O)[C@H](O)[C@H]1O)[C@H](O)CCCCCCCCCCCCCCC
- a dihydroceramide (MNXM1108388; metacycM:CPD3DJ-82), C19H38NO3*, charge 0, SMILES [*]C(=O)N[C@@H](CO)[C@H](O)CCCCCCCCCCCCCCC
- UDP-alpha-D-glucose (MNXM1364019; chebi:58885), C15H22N2O17P2, charge -2, SMILES O=C1C=CN([C@@H]2O[C@H](COP(=O)([O-])OP(=O)([O-])O[C@H]3O[C@H](CO)[C@@H](O)[C@H](O)[C@H]3O)[C@@H](O)[C@H]2O)C(=O)N1
EC numbers: 2.4.1.80 (ceramide glucosyltransferase)

The same reaction in each source database:
- MetaCyc RXN-7793: UDP-alpha-D-glucose + a dihydroceramide => a beta-D-glucosyl-N-acylsphinganine + UDP + H+
